Development and Challenges of Diclofenac-Based Novel Therapeutics: Targeting Cancer and Complex Diseases
Development and Challenges of Diclofenac-Based Novel Therapeutics: Targeting Cancer and Complex Diseases. Ayeman Amanullah, et al. Cancers (Basel). 2022 Sep;14(18):4385. PMC9496891, F4

Schematic depiction of mechanisms of diclofenac-mediated apoptosis and cell cycle arrest. Diclofenac is found to obstruct cell cycle in different cell lines, such as neural stem cells, human lymphatic endothelial cells (HLEC), osteoblasts, glioblastomas (GBM), ovarian cells, and VSMC. Studies found an upregulation of cell cycle inhibitory proteins, such as p27, p21, and 15-hydroxyprostaglandin dehydrogenase (15-PGDH), and downregulation of inducers of cell proliferation, such as E2F1 transcription factor and cyclin D1, all crucial factors responsible for causing cell cycle arrest after diclofenac treatment. Diclofenac has also been shown to have pro-apoptotic effects. The major downstream mechanisms that have been thought to be the reason for diclofenac-mediated apoptosis includes ROS-induced downregulation of the PI 3-kinase/Akt signaling pathway, inhibition of NF-kB activity, disturbance in proteasome activity, interference with COX enzyme activity, and induction of the JNK pathway via AP1 transcription factors. The activation/formation and inhibition are depicted with arrows and blunt heads, respectively. The upward and downward small arrows in bold depicts elevation and depletion in corresponding proteins or pathway. The bold arrows or blunt ends (on top left and right sections) points to downstream proteins or cancer types, respectively indicating the effect of diclofenac. The normal arrows or blunt ends in lower section represents individual pathways known to be involved in diclofenac mediated apoptosis.

Possible Homo sapiens genes, matched automatically to the figure's text: BID, PI3, E2F1, SOD2, CCND1, C2, PGD, GADD45A
Possible Mus musculus genes, matched automatically to the figure's text: Bid, E2f1, Sod2, Ccnd1, C2, Pgd, oh, Junb, Gadd45a
